Pathway: L-methionine biosynthesis via de novo pathway
Organism: Streptococcus agalactiae serotype V (strain ATCC BAA-611 / 2603 V/R)

Class: Amino-acid biosynthesis

Sub-pathway: L-methionine from L-homocysteine (MetE route)
Step 1 of 1: 5-methyltetrahydropteroyltriglutamate--homocysteine methyltransferase, gene metE (SAG2049), UniProt P65345, EC 2.1.1.14
  5-methyltetrahydropteroyltri-L-glutamate + L-homocysteine = tetrahydropteroyltri-L-glutamate + L-methionine [RHEA:21196]
  Cofactors: Zn(2+)
  Evidence for the pathway: by sequence model
